Relations of Homo sapiens RNASE4 in Comparative Toxicogenomics Database, through Pathway Commons
This database curates links between chemicals and genes. Its gene-to-gene pairs are inferred by rule, often only because both genes are linked to the same chemical, so the cited papers may not show a direct effect.

RNASE4 has its expression controlled by NOG [PMID 27188386]; PPARG [PMID 16197558].
RNASE4 is affected by 17beta-estradiol [PMID 14699072, 19484750, 19619570, 20106945, 22574217]; 17beta-hydroxy-5alpha-androstan-3-one [PMID 29581250]; 2,2',4,4'-Tetrabromodiphenyl ether [PMID 23146750, 31826744]; 2,3,7,8-tetrachlorodibenzodioxine [PMID 16054898, 19619570, 19692669, 20106945, 21215274, 21632981 and 2 more]; CGP 52608 [PMID 28238834]; CH-223191 [PMID 29704546]; FREE Fe [PMID 20368581]; Iron [PMID 20368581]; N(alpha)-methyl-L-tryptophan [PMID 31054353]; Zinc deficiency [PMID 15984569]; aflatoxin B1 [PMID 27153756]; aldehyde [PMID 25014914]; all-trans-retinoic acid [PMID 23830798]; amphotericin B [PMID 28534445]; avobenzone [PMID 31016361]; azathioprine [PMID 22623647]; benzo[a]pyrene diol epoxide I [PMID 20382639]; bilirubin IXalpha [PMID 20196124]; birabresib [PMID 35486664]; bisphenol A [PMID 30903817]; butanal [PMID 26079696]; cadmium sulfate [PMID 18654764]; carmustine [PMID 15980968]; ciglitazone [PMID 16197558]; cisplatin [PMID 27392435].
RNASE4 is affected by cobalt dichloride [PMID 18654764]; copper(II) sulfate [PMID 19549813]; crocidolite asbestos [PMID 18687144]; cyclosporin A [PMID 19770486, 20106945, 21632981, 25562108, 27989131]; dicrotophos [PMID 28302478]; dimethyl sulfoxide [PMID 24834073]; diuron [PMID 35967413]; dorsomorphin [PMID 27188386]; ethyl methanesulfonate [PMID 23649840]; hydroquinone [PMID 31256213]; lead(II) chloride [PMID 18654764]; methylmercury chloride [PMID 27188386]; nickel atom [PMID 24768652, 25583101]; paracetamol [PMID 21420995, 33387578]; pentanal [PMID 26079696]; perfluorononanoic acid [PMID 32588087]; phenobarbital [PMID 19159669, 23091169]; poly(ethylene glycol) [PMID 24888373]; progesterone [PMID 21795739]; propanal [PMID 26079696]; quercetin [PMID 21632981]; silicon dioxide [PMID 25895662, 28425640]; thimerosal [PMID 27188386]; trichostatin A [PMID 24935251]; triclosan [PMID 30510588].
RNASE4 is affected by troglitazone [PMID 25572481]; urethane [PMID 28818685]; valproic acid [PMID 19136453, 21427059, 23179753, 24383497, 24935251, 25979313 and 5 more]; vorinostat [PMID 27188386].
RNASE4 is in a complex with RORA.